Pathway figure: Differentially expressed proteins regulated cellular processes/diseases and hypothetical depiction of BPA action
Paper: A novel approach to assessing bisphenol-A hazards using an in vitro model system. Md Saidur Rahman, et al. BMC Genomics. 2016;17:577. PMC4977886, F4
Candidate Homo sapiens genes, from OCR of the figure and alias matching: MEF2A, SDHB, ACTB, GAN

Caption: Differentially expressed proteins regulated cellular processes/diseases and hypothetical depiction of BPA action. (a) BPA-induced differentially expressed (p < 0.05) proteins regulated cellular processes and diseases as depicted by Pathway Studio software. Differentially expressed proteins have been highlighted in yellow background. At least 11 proteins among the 24 differentially expressed proteins were implicated in different disease processes. (b) Hypothetical depiction showing the effects of BPA in spermatozoa and the possible mechanism of action. BPA may bind to membrane receptors on spermatozoa that induce rapid phosphorylation of MAPK (p38), PI3K (p85), PKA substrates and subsequent activation of the kinase systems. Simultaneously, BPA induced the phosphorylation of tyrosine residue (Try-P) of sperm proteins. BPA induced changes in spermatozoa affect the overall protein content of the spermatozoa, ultimately predispose to several pathological outcome
